steroid C-25 hydroxylase
Rhea reaction RHEA:65616

Enzyme classification: EC 1.17.99.10, steroid C-25 hydroxylase
Equation: cholest-4-en-3-one + A + H2O = 25-hydroxycholest-4-en-3-one + AH2
Left side:
- cholest-4-en-3-one: CHEBI:16175; formula C27H44O, charge 0; SMILES CC(C)CCC[C@@H](C)[C@H]1CC[C@H]2[C@@H]3CCC4=CC(=O)CC[C@]4(C)[C@H]3CC[C@]12C
- A [hydrogen acceptor]: CHEBI:13193; formula R, charge 0; SMILES *
- H2O [water]: CHEBI:15377; formula H2O, charge 0; SMILES O
Right side:
- 25-hydroxycholest-4-en-3-one: CHEBI:155845; formula C27H44O2, charge 0; SMILES C[C@H](CCCC(C)(C)O)[C@H]1CC[C@H]2[C@@H]3CCC4=CC(=O)CC[C@]4(C)[C@H]3CC[C@]12C
- AH2 [hydrogen donor]: CHEBI:17499; formula H2R, charge 0; SMILES [H]*[H]
Reaction SMILES (left to right): [H][C@@]12CCC3=CC(=O)CC[C@]3(C)[C@@]1([H])CC[C@@]1(C)[C@@]2([H])CC[C@]1([H])[C@H](C)CCCC(C)C.*.[H]O[H]>>[H][C@@]12CCC3=CC(=O)CC[C@]3(C)[C@@]1([H])CC[C@@]1(C)[C@@]2([H])CC[C@]1([H])[C@H](C)CCCC(C)(C)O.[H]*[H]
Status: approved, chemically balanced.
Cross-references: MetaCyc RXN-21430

Literature: PMID:22942275, PMID:28482186, PMID:29921665, PMID:27726023
